Pathway: tetrahydrofolate biosynthesis
Organism: Mycoplasmoides pneumoniae (strain ATCC 29342 / M129 / Subtype 1) (Mycoplasma pneumoniae)

Class: Cofactor biosynthesis

Sub-pathway: 5,6,7,8-tetrahydrofolate from 7,8-dihydrofolate
Step 1 of 1: Dihydrofolate reductase, gene folA (MPN_321), UniProt P78028, EC 1.5.1.3
  (6S)-5,6,7,8-tetrahydrofolate + NADP(+) = 7,8-dihydrofolate + NADPH + H(+) [RHEA:15009]
  Function: Key enzyme in folate metabolism. Catalyzes an essential reaction for de novo glycine and purine synthesis, and for DNA precursor synthesis (By similarity).
